Curated chemical-gene interactions, Comparative Toxicogenomics Database
Organism: Mus musculus

The compound results in increased expression of mRNA:
- Alpl, Ank (PMID 17383965)

The compound results in increased activity of protein:
- Alpl (PMID 17383965)

The compound results in decreased expression of mRNA:
- Enpp1 (PMID 17383965)

The compound results in increased expression of protein:
- Spp1 (PMID 17383965)

Interactions in context:
- ALPL protein inhibits the reaction [the compound results in increased expression of ANK mRNA] (PMID 17383965)
- the compound inhibits the reaction [ALPL protein results in increased degradation of beta-glycerophosphoric acid] (PMID 17383965)
- the compound inhibits the reaction [[ALPL protein results in increased degradation of beta-glycerophosphoric acid] which results in increased abundance of Phosphates] (PMID 17383965)
- the compound results in increased phosphorylation of and results in increased activity of MAPK1 protein (PMID 17383965)
- the compound results in increased phosphorylation of and results in increased activity of MAPK3 protein (PMID 17383965)
- 4-(4-fluorophenyl)-2-(4-hydroxyphenyl)-5-(4-pyridyl)imidazole inhibits the reaction [the compound results in increased expression of SPP1 protein] (PMID 17383965)
- U 0126 inhibits the reaction [the compound results in increased expression of SPP1 protein] (PMID 17383965)

Compound: Diphosphates (MeSH D011756)
